Organism: Haloquadratum walsbyi (strain DSM 16790 / HBSQ001)

Sub-pathway: IMP from 5-formamido-1-(5-phospho-D-ribosyl)imidazole-4-carboxamide
Step 1 of 1: IMP cyclohydrolase, gene purO (HQ_1006A), UniProt Q18DI6, EC 3.5.4.10
  IMP + H2O = 5-formamido-1-(5-phospho-D-ribosyl)imidazole-4-carboxamide [RHEA:18445]
  Evidence for the pathway: by sequence model

Sub-pathway: N(2)-formyl-N(1)-(5-phospho-D-ribosyl)glycinamide from N(1)-(5-phospho-D-ribosyl)glycinamide (formate route)
Step 1 of 1: Formate-dependent phosphoribosylglycinamide formyltransferase, gene purT (HQ_1464A), UniProt Q18K60, EC 6.3.1.21
  N(1)-(5-phospho-beta-D-ribosyl)glycinamide + formate + ATP => N(2)-formyl-N(1)-(5-phospho-beta-D-ribosyl)glycinamide + ADP + phosphate + H(+) [RHEA:24829]
  Function: Involved in the de novo purine biosynthesis. Catalyzes the transfer of formate to 5-phospho-ribosyl-glycinamide (GAR), producing 5-phospho-ribosyl-N-formylglycinamide (FGAR). Formate is provided by PurU via hydrolysis of 10-formyl-tetrahydrofolate.
  Evidence for the pathway: by sequence model

Sub-pathway: 5-amino-1-(5-phospho-D-ribosyl)imidazole from N(2)-formyl-N(1)-(5-phospho-D-ribosyl)glycinamide
Step 1 of 2: Phosphoribosylformylglycinamidine synthase subunit PurL, gene purL (HQ_1693A), UniProt Q18JI5, EC 6.3.5.3
  N(2)-formyl-N(1)-(5-phospho-beta-D-ribosyl)glycinamide + L-glutamine + ATP + H2O = 2-formamido-N(1)-(5-O-phospho-beta-D-ribosyl)acetamidine + L-glutamate + ADP + phosphate + H(+) [RHEA:17129]
  Location: Cytoplasm
  Evidence for the pathway: by sequence model
Step 1 of 2: Phosphoribosylformylglycinamidine synthase subunit PurQ, gene purQ (HQ_3131A), UniProt Q18FM4, EC 6.3.5.3, 3.5.1.2
  N(2)-formyl-N(1)-(5-phospho-beta-D-ribosyl)glycinamide + L-glutamine + ATP + H2O = 2-formamido-N(1)-(5-O-phospho-beta-D-ribosyl)acetamidine + L-glutamate + ADP + phosphate + H(+) [RHEA:17129]
  L-glutamine + H2O = L-glutamate + NH4(+) [RHEA:15889]
  Location: Cytoplasm
  Evidence for the pathway: by sequence model

Pathway: IMP biosynthesis via de novo pathway (purine metabolism) in Haloquadratum walsbyi (strain DSM 16790 / HBSQ001).
